EC 2.3.1.4: glucosamine-phosphate N-acetyltransferase

Reaction catalysed:
- D-glucosamine 6-phosphate + acetyl-CoA = N-acetyl-D-glucosamine 6-phosphate + CoA + H(+)
Other names: aminodeoxyglucosephosphate acetyltransferase; D-glucosamine-6-P N-acetyltransferase; glucosamine 6-phosphate acetylase; glucosamine-6-phosphate acetylase; glucosamine 6-phosphate N-acetyltransferase; N-acetylglucosamine-6-phosphate synthase; phosphoglucosamine acetylase; phosphoglucosamine N-acetylase; phosphoglucosamine transacetylase
Class: Transferases (EC 2.-.-.-) > Acyltransferases (EC 2.3.-.-) > Transferring groups other than amino-acyl groups (EC 2.3.1.-)
Rhea reactions: D-glucosamine 6-phosphate + acetyl-CoA = N-acetyl-D-glucosamine 6-phosphate + CoA + H(+) (RHEA:10292)
Pathways recorded on its proteins:
- Nucleotide-sugar biosynthesis; UDP-N-acetyl-alpha-D-glucosamine biosynthesis; N-acetyl-alpha-D-glucosamine 1-phosphate from alpha-D-glucosamine 6-phosphate (route I) (14)

Swiss-Prot proteins (14 in 13 organisms):
- Acanthamoeba polyphaga mimivirus (APMV): MIMI_L316 (Q5UPZ9)
- Arabidopsis thaliana (Mouse-ear cress): GNA1 (Q9LFU9)
- Caenorhabditis elegans: gna-1 (Q17427)
- Candida albicans (Yeast): GNA1 (O93806)
- Dictyostelium discoideum (Social amoeba): gna1 (Q54WR8)
- Drosophila melanogaster (Fruit fly): Gnpnat (Q9VAI0)
- Homo sapiens (Human): GNPNAT1 (Q96EK6)
- Mus musculus (Mouse): Gnpnat1 (Q9JK38)
- Oryza sativa subsp. japonica (Rice): GNA1 (Q5U9F2), Os02g0717700 (C7IZ16)
- Pongo abelii (Sumatran orangutan) (Pongo pygmaeus abelii): GNPNAT1 (Q5RAL9)
- Saccharomyces cerevisiae (strain ATCC 204508 / S288c) (Baker's yeast): GNA1 (P43577)
- Schizosaccharomyces pombe (strain 972 / ATCC 24843) (Fission yeast): gna1 (O13738)
- Trypanosoma brucei brucei: GNA1 (E3Q1H1)
